# HrcA - Desulfovibrionales

Organism: Desulfovibrionales
Source: RegPrecise 3
Regulator type: Transcription factor
Regulation mode: repressor
Genomes: Desulfovibrio desulfuricans G20 (2 genes); Desulfovibrio vulgaris Hildenborough (2 genes); Desulfovibrio vulgaris str. Miyazaki F (2 genes); Desulfohalobium retbaense DSM 5692 (2 genes); Desulfomicrobium baculatum DSM 4028 (2 genes); Desulfovibrio magneticus RS-1 (5 genes)
Most common sites: TTGGCACTCGCGTGAAGAGAGTGCTAA, CTGGCACTCATCACAAGAGAGTGCCAA, TTGGCACTCGCACCCCGCGAGTGCCAA, TTAGCACTCCCCTGACAGGAGTGCTAA, TTGGCACTCCCCATTGCCGAGCGCCAA, TTGGCACTCGAAAGCCACGAGTGCCAA

Regulated gene orthologs, most conserved first:
- groS (Heat shock protein 60 family co-chaperone GroES): 6 of 6 genomes (Dde_2474, DVU1977, DvMF_3063, Dret_2175, Dbac_2625, DMR_02720)
- groL (Heat shock protein 60 family chaperone GroEL): 6 of 6 genomes (Dde_2473, DVU1976, DvMF_3064, Dret_2176, Dbac_2624, DMR_02710)
- hrcA (Heat shock response transcriptional regulator HrcA, HrcA family): 1 of 6 genomes (DMR_17390)
- grpE (Heat shock protein GrpE): 1 of 6 genomes (DMR_17380)
- dnaK (Chaperone protein DnaK): 1 of 6 genomes (DMR_17370)

Biological process: Heat shock response
Effector: Heat shock
Regulator family: HrcA
